Reaction: ATP + Coenzyme A + Phenylacetic acid <-> Diphosphate + AMP + Phenylacetyl-CoA (SABIO-RK)

Azoarcus evansii: phenylacetate---CoA ligase (EC 6.2.1.30), paaK (Q9L9C1). Source: Biochemical and molecular characterization of phenylacetate-coenzyme A ligase, an enzyme catalyzing the first step in aerobic metabolism of phenylacetic acid in Azoarcus evansii (PMID 10629172).
  - Phenylacetic acid + Coenzyme A + ATP => Phenylacetyl-CoA + AMP + Diphosphate; cofactor Mg2+; rate law Michaelis-Menten; pH 7.8, 37 °C; concentration(unknown compound) 0.015 mg/ml, kcat 40 s^-1, Km(Phenylacetic acid) 1.4e-05 M, concentration(ATP) 0.002 M, concentration(Phenylacetic acid) 1e-05 to 0.005 M, concentration(Mg2+) 0.01 M, concentration(Coenzyme A) 0.0005 M
  - Phenylacetic acid + Coenzyme A + ATP => AMP + Diphosphate + Phenylacetyl-CoA; cofactor Mg2+; rate law Michaelis-Menten; pH 7.8, 37 °C; kcat 40 s^-1, Km(ATP) 6e-05 M, concentration(ATP) 1e-05 to 0.002 M, concentration(Phenylacetic acid) 0.001 M, concentration(Mg2+) 0.01 M, concentration(Coenzyme A) 0.0005 M, concentration(unknown compound) 0.015 mg/ml
  - Phenylacetic acid + Coenzyme A + ATP => Phenylacetyl-CoA + AMP + Diphosphate; cofactor Mg2+; rate law Michaelis-Menten; pH 7.8, 37 °C; concentration(Phenylacetic acid) 0.001 M, concentration(Mg2+) 0.01 M, concentration(Coenzyme A) 1e-05 to 0.001 M, concentration(unknown compound) 0.015 mg/ml, Km(Coenzyme A) 4.5e-05 M, kcat 40 s^-1, concentration(ATP) 0.002 M
Homo sapiens: butyrate---CoA ligase (EC 6.2.1.2). Source: Characterization of the CoA ligases of human liver mitochondria catalyzing the activation of short- and medium-chain fatty acids and xenobiotic carboxylic acids (PMID 10434065).
  - Phenylacetic acid + Coenzyme A + ATP => AMP + Phenylacetyl-CoA + Diphosphate; tissue liver; pH 8, 30 °C; concentration(ATP) 0.003 M, Vmax/Km(Phenylacetic acid) 0.0002333 l g^-1 s^-1, concentration(Coenzyme A) 0.00025 M, Km(Phenylacetic acid) 0.000143 ± 3.5e-05 M, Vmax 3.333e-08 ± 1.667e-08 mol s^-1 g^-1
Homo sapiens: butyrate---CoA ligase (EC 6.2.1.2), ACSM2B (Q68CK6). Source: Characterization of the CoA ligases of human liver mitochondria catalyzing the activation of short- and medium-chain fatty acids and xenobiotic carboxylic acids (PMID 10434065).
  - ATP + Coenzyme A + Phenylacetic acid => AMP + Diphosphate + Phenylacetyl-CoA; tissue liver; pH 8, 30 °C; Km(Phenylacetic acid) 0.00016 ± 2.1e-05 M, Vmax/Km(Phenylacetic acid) 0.003 l g^-1 s^-1, concentration(ATP) 0.003 M, concentration(Coenzyme A) 0.00025 M, Vmax 4.833e-07 ± 1.167e-07 mol s^-1 g^-1